nylon-6 oligomer degradation

Source: MetaCyc pathway diagram

Identifier: P621-PWY

Processes:
1. nylon-6 polymer + H2O => a nylon-6 linear oligomer
   catalysed by: 6-aminohexanoate oligomer endohydrolase (NylC, NylC)
2. H2O + a nylon-6 linear oligomer => 6-aminohexanoate
   catalysed by: NylB (inhibited by diisopropyl fluorophosphate, p-chloromercuribenzoate)
3. 6-caprolactam + H2O => 6-aminohexanoate
4. 2-oxoglutarate + 6-aminohexanoate => 6-oxohexanoate + glu
   catalysed by: NylD
5. 6-oxohexanoate + H2O + NADP+ => 2 H+ + NADPH + adipate
   catalysed by: NylE; ChnE
6. H2O + 6-aminohexanoate cyclic dimer => 6-aminohexanoate linear dimer
   catalysed by: NylA
7. 6-aminohexanoate linear dimer + H2O => 2 6-aminohexanoate
   catalysed by: NylB (inhibited by diisopropyl fluorophosphate, p-chloromercuribenzoate)
